Relations of Homo sapiens MAPK8 in INOH, through Pathway Commons
The pairs below are inferred automatically from reactions and complexes. Any citations are for those, not for the pair itself. Where INOH names a whole class, such as kinases, every member is listed, tested or not.

MAPK8 changes the state of AKT1 [PMID 13678960, 15996891, 16303314, 20534739, 23255093]; AKT2 [PMID 13678960, 15996891, 16303314]; AKT3 [PMID 13678960, 15996891, 16303314].
MAPK8 controls phosphorylation of AKT1 [PMID 15996891, 16303314]; AKT2 [PMID 15996891, 16303314]; AKT3 [PMID 15996891, 16303314].